MNXR149879: inositol-phosphate phosphatase

Reaction: a myo-inositol phosphate (MNXM147018) + H2O (WATER) = inositol (MNXM727692) + phosphate (MNXM9)
Not balanced or not checked.
Compounds:
- a myo-inositol phosphate (MNXM147018; chebi:84139)
- H2O (WATER; mnx:WATER), H2O, charge 0, SMILES [H]O[H]
- inositol (MNXM727692; chebi:24848), C6H12O6, charge 0, SMILES OC1C(O)C(O)C(O)C(O)C1O
- phosphate (MNXM9; chebi:43474), HO4P, charge -2, SMILES [H]OP(=O)([O-])[O-]
EC numbers: 3.1.3.25 (inositol-phosphate phosphatase)

The same reaction in each source database:
- SABIO-RK 9216: H2O + myo-Inositol phosphate = Phosphate + myo-Inositol
